Phosphatidylethanolamine Biosynthesis PE(13D5/13D5) (SMP0030342, PW031224)

Organism: Homo sapiens
Category: Metabolite Pathway / Metabolic

Summary
Phosphatidylethanolamines (PE) are a class of phospholipids that incorporate a phosphoric acid headgroup into a diacylglycerol backbone. They are the second most abundant phospholipid in eukaryotic cell membranes, and contrary to phosphatidylcholine, it is concentrated with phosphatidylserine in the cell membrane's inner leaflet. In Homo sapiens, there exist two phosphatidylethanolamine biosynthesis pathways. In the visualization, all enzymes that are dark green in colour are membrane-localized. The first pathway synthesizes phosphatidylethanolamine from ethanolamine via the Kennedy pathway. First, the cytosol-localized enzyme choline/ethanolamine kinase catalyzes the conversion of choline into phosphocholine. Second, choline-phosphate cytidylyltransferase, localized to the endoplasmic reticulum membrane, catalyzes the conversion of phosphocholine to CDP-choline. Last, choline/ethanolaminephosphotransferase catalyzes phosphatidylcholine biosynthesis from CDP-choline. It requires either magnesium or manganese ions as cofactors. Phosphatidylethanolamine is also synthesized from phosphatidylserine at the mitochondrial inner membrane by phosphatidylserine decarboxylase. Phosphatidylserine, itself, is synthesized using a base-exchange reaction with phosphatidylcholine. This reaction is catalyzed by phosphatidylserine synthase which is located in the endoplasmic reticulum membrane.

Reactions
1. Ethanolamine + Adenosine triphosphate => Adenosine diphosphate + Hydrogen Ion + O-Phosphoethanolamine; enzyme: Choline kinase alpha (CHKA); EC 2.7.1.82
2. Cytidine triphosphate + O-Phosphoethanolamine => CDP-Ethanolamine + Pyrophosphate; enzyme: Ethanolamine-phosphate cytidylyltransferase (PCYT2); EC 2.7.7.14
3. CDP-Ethanolamine + DG(13D5/13D5/0:0) => Cytidine monophosphate + PE(13D5/13D5); enzyme: Choline/ethanolaminephosphotransferase 1 (CEPT1)
4. L-Serine + PC(13D5/13D5) => Choline + PS(13D5/13D5); enzyme: Phosphatidylserine synthase 1 (PTDSS1); EC 2.7.8.-
5. PS(13D5/13D5) => PE(13D5/13D5) + Carbon dioxide; enzyme: Phosphatidylserine decarboxylase proenzyme (PISD)

Linked pathways
Phosphatidylcholine Biosynthesis via PC(13D5/13D5)

Proteins
Phosphatidylserine synthase 1 (PTDSS1, P48651); Phosphatidylserine decarboxylase proenzyme (PISD, Q9UG56); Ethanolamine-phosphate cytidylyltransferase (PCYT2, Q99447); Choline/ethanolaminephosphotransferase 1 (CEPT1, Q9Y6K0); Choline kinase alpha (CHKA, P35790)

Metabolites
Adenosine diphosphate; Adenosine triphosphate; CDP-Ethanolamine; Carbon dioxide; Choline; Cytidine monophosphate; Cytidine triphosphate; DG(13D5/13D5/0:0); Ethanolamine; Hydrogen Ion; L-Serine; O-Phosphoethanolamine; PC(13D5/13D5); PE(13D5/13D5); PS(13D5/13D5); Pyrophosphate

References
PMID 22791820, PMID 10893425, PMID 19915674, PMID 1618328, PMID 16554811, PMID 15489334, PMID 9083101, PMID 14702039